2-pyridine-3-yl-methylene-indan-1,3-dione
Rattus norvegicus, Comparative Toxicogenomics Database, MeSH C584970

2-pyridine-3-yl-methylene-indan-1,3-dione results in increased activity of protein:
- Cyp1a1 (PMID 39580082)
